MNXR142066: R05459

Reaction: H(+) (MNXM1) + 5a,11a-dehydrotetracycline (MNXM2907) + NADPH (MNXM738702) = NADP(+) (MNXM5) + tetracycline (MNXM97613)
Mass and charge balanced.
Compounds:
- H(+) (MNXM1; mnx:PROTON), H, charge 1, SMILES [H+]
- 5a,11a-dehydrotetracycline (MNXM2907; chebi:57522), C22H22N2O8, charge 0, SMILES C[NH+](C)[C@@H]1C([O-])=C(C(N)=O)C(=O)[C@@]2(O)C(=O)C3=C(C[C@@H]12)[C@](C)(O)C1=C(C3=O)C(O)=CC=C1
- NADPH (MNXM738702; chebi:57783), C21H26N7O17P3, charge -4, SMILES NC(=O)C1=CN([C@@H]2O[C@H](COP(=O)([O-])OP(=O)([O-])OC[C@H]3O[C@@H](N4C=NC5=C4N=CN=C5N)[C@H](OP(=O)([O-])[O-])[C@@H]3O)[C@@H](O)[C@H]2O)C=CC1
- NADP(+) (MNXM5; chebi:58349), C21H25N7O17P3, charge -3, SMILES NC(=O)C1=CC=C[N+]([C@@H]2O[C@H](COP(=O)([O-])OP(=O)([O-])OC[C@H]3O[C@@H](N4C=NC5=C4N=CN=C5N)[C@H](OP(=O)([O-])[O-])[C@@H]3O)[C@@H](O)[C@H]2O)=C1
- tetracycline (MNXM97613; chebi:77932), C22H24N2O8, charge 0, SMILES C[NH+](C)[C@@H]1C([O-])=C(C(N)=O)C(=O)[C@@]2(O)C(O)=C3C(=O)C4=C(C=CC=C4O)[C@@](C)(O)[C@H]3C[C@@H]12

The same reaction in each source database:
- ModelSEED rxn03758 (R05459): NADPH + H+ + 12-Dehydrotetracycline = NADP + Tetracycline
